Pathway figure: Notch signalling pathway
Paper: Notch signalling pathway as an oncogenic factor involved in cancer development. Marlena Brzozowa-Zasada, et al. Contemp Oncol (Pozn). 2016;20(4):267-272. PMC5032153, Fig. 1
Candidate Homo sapiens genes, from OCR of the figure and alias matching: DLL4, EP300, NOTCH4, RBPJ, TCEA1, NOTCH3, HES3, NOTCH1, NOTCH2, HES5, ADAM17, ECD, HES1, HES2, STMN1, HES7, HES6, HES4
